Relations of Homo sapiens 2-iminobutanoic acid zwitterion in HumanCyc, through Pathway Commons
The pairs below are inferred automatically from reactions and complexes. Any citations are for those, not for the pair itself.

2-iminobutanoic acid zwitterion is produced from 2-aminobut-2-enoate.
2-iminobutanoic acid zwitterion is used to produce 2-oxobutanoate; ammonium.